PECAM-1 Isoforms, eNOS, and Endoglin Axis in Regulation of Angiogenesis
PECAM-1 Isoforms, eNOS, and Endoglin Axis in Regulation of Angiogenesis. SunYoung Park, et al. Clin Sci (Lond). ;129(3):217-234. PMC4716661, Figure 2

Phosphorylated tyrosine residues in exon 13 (Y663) and exon 14 (Y686) serve as binding site for SHP-2 phosphatase [], and bound SHP-2 attenuates EC migration by inhibition of MAPK/ERKs signaling pathway [].

Automatic matches of the figure's words to Homo sapiens gene names (unchecked): MAPK12, PTPN11, MAPK9, MAPK10, MAPK1, MAPK13, MAPK8, MAPK11, MAPK3, MAPK14
